EC 2.4.1.53: poly(ribitol-phosphate) beta-glucosyltransferase (BRENDA)
Reaction: UDP-glucose + poly(ribitol phosphate) = UDP + (beta-D-glucosyl)poly(ribitol phosphate)
Class: Transferases > Glycosyltransferases > Hexosyltransferases
Synonyms: glucosyltransferase, uridine diphosphoglucose-poly(ribitol-phosphate) beta-, UDP glucose-poly(ribitol-phosphate) beta-glucosyltransferase, UDP-D-glucose polyribitol phosphate glucosyl transferase, UDP-D-glucose:polyribitol phosphate glucosyl transferase, uridine diphosphoglucose-poly(ribitol-phosphate) beta-glucosyltransferase
MetaCyc pathways: poly(ribitol phosphate) wall teichoic acid biosynthesis I (B. subtilis)

Protein:
- W-23; Bacillus subtilis, Bacillus subtilis W-23 [Chin 1966]

Natural substrates and products:
- UDP-D-glucose + poly(ribitol phosphate) -> UDP + glucosyl-poly(ribitol phosphate) (biosynthesis of teichoic acids); Bacillus subtilis, Bacillus subtilis W-23 [Chin 1966]

Substrates and products:
- UDP-D-glucose + poly(ribitol phosphate) -> UDP + glucosyl-poly(ribitol phosphate) (polyglycerol phosphate is no substrate); Bacillus subtilis, Bacillus subtilis W-23 [Chin 1966]

Metals and ions:
- CaCl2 (absolute requirement for the addition of a divalent cation, optimal concentration: 0.01 M); Bacillus subtilis [Chin 1966]
- MgCl2 (absolute requirement for the addition of a divalent cation, optimal concentration: 0.05 M); Bacillus subtilis [Chin 1966]
- MnCl2 (absolute requirement for the addition of a divalent cation, optimal concentration 0.01 M); Bacillus subtilis [Chin 1966]

KM:
- 0.001 mM for poly(ribitol phosphate) (molar concentration of the polymer); Bacillus subtilis [Chin 1966]
- 0.017-0.08 mM for poly(ribitol phosphate) (concentration as ribitol units); Bacillus subtilis [Chin 1966]
- 0.12 mM for UDP-D-glucose; Bacillus subtilis [Chin 1966]

Localisation:
- cell wall (bound, enzyme content is constant at all stages of growth); Bacillus subtilis [Chin 1966]

pH optimum:
- 7; Bacillus subtilis [Chin 1966]

pH range:
- 6-8 (62% of maximal activity at pH 6.0, 70% of maximal activity at pH 8.0); Bacillus subtilis [Chin 1966]

Temperature optimum:
- 37 °C (assay at); Bacillus subtilis [Chin 1966]

Storage:
- -20°C, crude preparation, stable for several months; Bacillus subtilis [Chin 1966]

Purification:
- W-23, partial; Bacillus subtilis [Chin 1966]

References:
[Chin 1966] Chin, T.; Burger, M.M.; Glaser, L. Synthesis of teichoic acids. VI. The formation of multiple wall polymers in Bacillus subtilis W-23 (1966), Arch. Biochem. Biophys., 116, 358-367.